B4GALT1: innate immunity interactions
Curated in InnateDB. Organism: Homo sapiens.

- B4GALT1 physically interacts with YWHAB (physical interaction; B4GALT1 rna). affinity chromatography technology, endothelial cell, umbilical vein endothelial cell line, PMID 16024783
- ZFP36 physically interacts with B4GALT1 (physical interaction; B4GALT1 rna). affinity chromatography technology, endothelial cell, umbilical vein endothelial cell line, PMID 16024783